ModelSEED biochemistry: compounds

(-)-Chimonanthine (cpd06029): formula C22H26N4, charge 0, mass 346.0; SMILES CN1CC[C@@]2([C@@]34CCN(C)[C@@H]3Nc3ccccc34)c3ccccc3N[C@@H]12; InChIKey HOYXPMHLHJOGHD-FNAHDJPLSA-N; KEGG C09133
Mezerein (cpd06030): formula C38H38O10, charge 0, mass 654.0; SMILES C=C(C)[C@@]12OC3(c4ccccc4)O[C@@H]1[C@@H]1[C@@H]4O[C@]4(CO)[C@@H](O)[C@]4(O)C(=O)C(C)=C[C@H]4[C@@]1(O3)[C@H](C)[C@H]2OC(=O)/C=C/C=C/c1ccccc1; InChIKey DLEDLHFNQDHEOJ-HBJWEEFJSA-N; KEGG C09134
Montanin (cpd06031): formula C32H48O8, charge 0, mass 560.0; SMILES C=C(C)[C@]12C[C@@H](C)[C@@]34OC(CCCCCCCCCCC)(O[C@@H]1[C@@H]3[C@@H]1O[C@]1(CO)[C@@H](O)[C@]1(O)C(=O)C(C)=C[C@H]14)O2; InChIKey SNFRINMTRPQQLE-JQWAAABSSA-N; KEGG C09135
Montanin A (cpd06032): formula C19H20O4, charge 0, mass 312.0; SMILES C[C@@H]1Cc2occ3c2[C@H](CCC3)[C@@]12C[C@@H](c1ccoc1)OC2=O; InChIKey CZGWUKXZLUIKBU-IUYNRSMJSA-N; KEGG C09136
Montanol (cpd06033): formula C21H36O4, charge 0, mass 352.0; SMILES C/C(=C\C(=O)[C@H](C)CCC[C@]1(C)OC/C(=C/CO)CC[C@H]1O)C(C)C; InChIKey CFWFJIRDZVFKJB-GRZKGYEASA-N; KEGG C09137
Nagilactone C (cpd06034): formula C19H22O7, charge 0, mass 362.0; SMILES CC(C)c1oc(=O)cc2c1[C@@H](O)[C@H]1OC(=O)[C@@]3(C)[C@@H](O)[C@@H]4O[C@@H]4[C@@]2(C)[C@@H]13; InChIKey DGNOPGIIPQKNHD-PAFIYYKWSA-N; KEGG C09138
Coronaridine (cpd06035): formula C21H27N2O2, charge 1, mass 339.0; SMILES CC[C@H]1C[C@@H]2C[NH+]3CCc4c([nH]c5ccccc45)[C@](C(=O)OC)(C2)[C@H]13; InChIKey NVVDQMVGALBDGE-KSWFMABOSA-O; synonyms (-)-Coronaridine; KEGG C09139
Neocembrene (cpd06036): formula C20H32, charge 0, mass 272.0; SMILES C=C(C)[C@H]1C/C=C(\C)CC/C=C(\C)CC/C=C(\C)CC1; InChIKey VWSPQDDPRITBAM-KPGNMOGWSA-N; synonyms (-)-Cembrene A; (1E,5E,9E,12R)-1,5,9-trimethyl-12-(prop-1-en-2-yl)cyclotetradeca-1,5,9-triene; (R)-(-)-Cembrene A; 1,5,9-Trimethyl-12-(1-methylethenyl)-1,5,9-cyclotetradecatriene; Cembrene A; KEGG C09140; ChEBI 82800; reaction: Geranylgeranyl diphosphate => PPi + Neocembrene (rxn51640)
Byakangelicin (cpd06037): formula C17H18O7, charge 0, mass 334.0; SMILES COc1c2ccoc2c(OC[C@@H](O)C(C)(C)O)c2oc(=O)ccc12; InChIKey PKRPFNXROFUNDE-LLVKDONJSA-N; KEGG C09141
Cryptolepine (cpd06038): formula C16H12N2, charge 0, mass 232.0; SMILES Cn1c2c3ccccc3nc-2cc2ccccc21; InChIKey KURWKDDWCJELSV-UHFFFAOYSA-N; KEGG C09142
12-O-2Z,4E-Octadienoyl-4-deoxyphorbol 13-acetate (cpd06039): formula C30H40O7, charge 0, mass 512.0; SMILES CCC/C=C/C=C\C(=O)O[C@@H]1[C@@H](C)[C@]2(O)[C@@H]3C=C(C)C(=O)[C@H]3CC(CO)=C[C@H]2[C@@H]2C(C)(C)[C@]12OC(C)=O; InChIKey ALKHEZOKTHCOBM-MGZHOKCZSA-N; synonyms Pedilstatin; KEGG C09143
C-Curarine (cpd06040): formula C40H44N4O, charge 2, mass 596.0; SMILES C/C=C1/C[N@+]2(C)CC[C@@]34c5ccccc5N5C=C6[C@H]7C[C@H]8[C@@]9(CC[N@@+]8(C)C/C7=C/C)c7ccccc7N7C=C([C@H]1C[C@@H]32)[C@]54O[C@@]679; InChIKey DWELRYDMYVJVSL-TUHIATKQSA-N; synonyms C-Curarine I; KEGG C09144
Ophiobolin A (cpd06041): formula C25H36O4, charge 0, mass 400.0; SMILES CC(C)=C[C@H]1C[C@H](C)[C@]2(CC[C@]3(C)C[C@H]4[C@H](C(=O)C[C@@]4(C)O)/C(C=O)=C\C[C@H]32)O1; InChIKey MWYYLZRWWNBROW-BDZRSQQBSA-N; KEGG C09145
Eburnamine (cpd06042): formula C19H25N2O, charge 1, mass 296.0; SMILES CC[C@@]12CCC[NH+]3CCc4c(n(c5ccccc45)[C@H](O)C1)[C@H]32; InChIKey HONLKDDLTAZVQV-NZSAHSFTSA-O; synonyms (-)-Eburnamine; (14alpha)-14,15-Dihydroeburnamenin-14-ol; Eburnamenin-14-ol, 14,15-dihydro-, (14alpha)-; KEGG C09146
Calanolide A (cpd06043): formula C22H26O5, charge 0, mass 370.0; SMILES CCCc1cc(=O)oc2c3c(c4c(c12)OC(C)(C)C=C4)O[C@H](C)[C@@H](C)[C@@H]3O; InChIKey NIDRYBLTWYFCFV-FMTVUPSXSA-N; KEGG C09147
Vinburnine (cpd06045): formula C19H23N2O, charge 1, mass 294.0; SMILES CC[C@]12CCC[NH+]3CCc4c(n(c5ccccc45)C(=O)C1)[C@@H]32; InChIKey WYJAPUKIYAZSEM-MOPGFXCFSA-O; synonyms Eburnamonine; KEGG C09149
17-Oxogrindelic acid (cpd06046): formula C20H29O4, charge -1, mass 333.0; SMILES CC1(C)CCC[C@@]2(C)[C@H]1CC=C(C=O)[C@]21CC[C@@](C)(CC(=O)[O-])O1; InChIKey ATEDUZJBBLDWGB-MVJPYGJCSA-M; KEGG C09150
Palmarin (cpd06047): formula C20H22O7, charge 0, mass 374.0; SMILES C[C@@]12C[C@H](c3ccoc3)OC(=O)[C@H]1CC[C@]1(C)[C@H]2[C@@H]2OC(=O)[C@@]1(O)[C@H]1O[C@@H]21; InChIKey TXOMRNMZLZXJQP-ZQTGRHRJSA-N; KEGG C09151
Echitamine (cpd06048): formula C22H29N2O4, charge 1, mass 385.0; SMILES C/C=C1/C[N@+]2(C)CC[C@@]34c5ccccc5N[C@]32[C@H](O)C[C@@H]1C4(CO)C(=O)OC; InChIKey AFJPGVUCVDCFPM-IHUHIKJESA-N; KEGG C09152
Croton factor F1 (cpd06049): formula C38H60O9, charge 0, mass 660.0; SMILES CCCCCCCCCCCCCCCC(=O)O[C@@H]1[C@@H](C)[C@@]2(O)[C@@H](C=C(CO)C[C@]3(O)C(=O)C(C)=C[C@@H]23)[C@H]2[C@]1(OC(C)=O)[C@]2(C)CO; InChIKey DYHBGVHTKOPQDM-SGPTVBMASA-N; synonyms 12-O-Palmitoyl-16-hydroxyphorbol 13-acetate; KEGG C09153
Ellipticine (cpd06050): formula C17H14N2, charge 0, mass 246.0; SMILES Cc1c2cc[nH]cc2c(C)c2c1nc1ccccc12; InChIKey DMIWIJAIZZONNT-UHFFFAOYSA-N; synonyms 5,11-dimethyl-6H-pyrido(4,3-b)carbazole; KEGG C09154; MetaCyc CPD-17667
Phorbol (cpd06051): formula C20H28O6, charge 0, mass 364.0; SMILES CC1=C[C@H]2[C@@]3(O)[C@H](C)[C@@H](O)[C@]4(O)[C@H]([C@@H]3C=C(CO)C[C@]2(O)C1=O)C4(C)C; InChIKey QGVLYPPODPLXMB-UBTYZVCOSA-N; KEGG C09155
Epivoacorine (cpd06052): formula C43H53N4O6, charge 1, mass 722.0; SMILES C/C=C1/CN(C)[C@@H]2Cc3c([nH]c4ccccc34)[C@@H](c3cc4[nH]c5c(c4cc3OC)CC[NH+]3C[C@H]4C[C@H]([C@@H](C)O)[C@H]3[C@@]5(C(=O)OC)C4)C[C@@H]1C2C(=O)OC; InChIKey UIEKMUULTFWIHX-JXLNMTOASA-O; KEGG C09156
Phorbol 12-tiglate 13-decanoate (cpd06053): formula C35H52O8, charge 0, mass 600.0; SMILES C/C=C(\C)C(=O)O[C@@H]1[C@@H](C)[C@@]2(O)[C@@H](C=C(CO)C[C@]3(O)C(=O)C(C)=C[C@@H]23)[C@@H]2C(C)(C)[C@]12OC(=O)CCCCCCCCC; InChIKey QWYNFKKVBDGBLL-KFWZAFQTSA-N; KEGG C09157
Calophyllolide (cpd06054): formula C26H24O5, charge 0, mass 416.0; SMILES C/C=C(\C)C(=O)c1c(OC)c2c(c3c(-c4ccccc4)cc(=O)oc13)OC(C)(C)C=C2; InChIKey PMBLOLOJQZPEND-GIDUJCDVSA-N; KEGG C09158
(+)-Pimaric acid (cpd06055): formula C20H29O2, charge -1, mass 301.0; SMILES C=C[C@@]1(C)C=C2CC[C@@H]3[C@](C)(CCC[C@@]3(C)C(=O)[O-])[C@H]2CC1; InChIKey MHVJRKBZMUDEEV-APQLOABGSA-M; synonyms Dextropimaric acid; KEGG C09159
Ergine (cpd06056): formula C16H18N3O, charge 1, mass 267.0; SMILES C[NH+]1C[C@H](C(N)=O)C=C2c3cccc4[nH]cc(c34)C[C@H]21; InChIKey GENAHGKEFJLNJB-QMTHXVAHSA-O; synonyms Lysergamide; KEGG C09160
Pimelea factor P2 (cpd06057): formula C37H50O9, charge 0, mass 638.0; SMILES C=C(C)[C@]12C[C@@H](C)[C@@]34OC5(CCCCCCC[C@@H](C)[C@H]6[C@H](C)[C@H](OC(=O)c7ccccc7)[C@@](O)([C@H](O)[C@@]7(CO)O[C@H]7[C@H]3[C@H]1O5)[C@@H]64)O2; InChIKey IAPHKDDUYAWCMB-QOUAXFIMSA-N; synonyms Daphnopsis factor R1; KEGG C09161
Ergocornine (cpd06058): formula C31H39N5O5, charge 0, mass 561.0; SMILES CC(C)[C@H]1C(=O)N2CCC[C@H]2[C@]2(O)O[C@](NC(=O)[C@@H]3C=C4c5cccc6[nH]cc(c56)C[C@H]4N(C)C3)(C(C)C)C(=O)N12; InChIKey UJYGDMFEEDNVBF-OGGGUQDZSA-N; KEGG C09162
Ergocristine (cpd06060): formula C35H39N5O5, charge 0, mass 609.0; SMILES CC(C)[C@@]1(NC(=O)[C@@H]2C=C3c4cccc5[nH]cc(c45)C[C@H]3N(C)C2)O[C@@]2(O)[C@@H]3CCCN3C(=O)[C@H](Cc3ccccc3)N2C1=O; InChIKey HEFIYUQVAZFDEE-MKTPKCENSA-N; KEGG C09164
Chalepensin (cpd06061): formula C16H14O3, charge 0, mass 254.0; SMILES C=CC(C)(C)c1cc2cc3ccoc3cc2oc1=O; InChIKey FYCCCUNGXGKNJV-UHFFFAOYSA-N; synonyms 3-(alpha,alpha-Dimethylallyl)psoralen; KEGG C09165
Plaunol B (cpd06062): formula C20H20O6, charge 0, mass 356.0; SMILES C=C1C[C@H]2OC(=O)C3=CCC[C@H]([C@@]14C[C@@H](c1ccoc1)OC4=O)[C@]32CO; InChIKey GQRWYOWPTLFVDK-AFJOWOCMSA-N; KEGG C09166
Ergosine (cpd06063): formula C30H37N5O5, charge 0, mass 547.0; SMILES CC(C)C[C@H]1C(=O)N2CCC[C@H]2[C@]2(O)O[C@@](C)(NC(=O)[C@@H]3C=C4c5cccc6[nH]cc(c56)C[C@H]4N(C)C3)C(=O)N12; InChIKey NESVMZOPWPCFAU-ZPRCMDFASA-N; KEGG C09167
Plaunol D (cpd06064): formula C20H22O7, charge 0, mass 374.0; SMILES C=C1C[C@H]2OC(=O)C3=C[C@@H](O)C[C@H]4[C@]32CO[C@H](O)[C@]14C[C@H](O)c1ccoc1; InChIKey PNFZVLPHKKVBRI-NZMLQMEOSA-N; KEGG C09168
Pleuromutilin (cpd06065): formula C22H34O5, charge 0, mass 378.0; SMILES C=C[C@]1(C)C[C@@H](OC(=O)CO)[C@@]2(C)C(C)CC[C@]3(CCC(=O)[C@H]32)[C@@H](C)[C@@H]1O; InChIKey ZRZNJUXESFHSIO-ZXVYJXQESA-N; synonyms Pleuromulin; KEGG C09169
Eseramine (cpd06066): formula C16H22N4O3, charge 0, mass 318.0; SMILES CNC(=O)Oc1ccc2c(c1)[C@]1(C)CCN(C(=O)NC)[C@@H]1N2C; InChIKey PYEMNABYODPRPP-BBRMVZONSA-N; synonyms (3aS-cis)-3,3a,8,8a-Tetrahydro-N,3a,8-trimethyl-5- [[(methylamino)carbonyl]oxy]-pyrrolo[2,3-b]indole-1(2H)-carboxamide; (3aS-cis)-3,3a,8,8a-Tetrahydro-N,3a,8-trimethyl-5-[[(methylamino)carbonyl]oxy]-pyrrolo[2,3-b]indole-1(2H)-carboxamide; KEGG C09170
Podocarpic acid (cpd06067): formula C17H21O3, charge -1, mass 273.0; SMILES C[C@]1(C(=O)[O-])CCC[C@]2(C)c3cc(O)ccc3CC[C@@H]12; InChIKey VJILEYKNALCDDV-OIISXLGYSA-M; KEGG C09171
Podolactone B (cpd06068): formula C19H22O9, charge 0, mass 394.0; SMILES CC(O)(CO)[C@H]1OC(=O)C=C2[C@]3(C)[C@H]4[C@H](OC(=O)[C@@]4(C)[C@@H](O)[C@@H]4O[C@@H]43)[C@H]3O[C@@]231; InChIKey LCHSSOYHOCFOEO-AXEBLSJMSA-N; KEGG C09172
Podolide (cpd06069): formula C19H22O5, charge 0, mass 330.0; SMILES CC(C)[C@H]1OC(=O)C=C2[C@@]13O[C@@H]3[C@H]1OC(=O)[C@@]3(C)C=CC[C@@]2(C)[C@@H]13; InChIKey NGMZHPQMBVXJMC-DXNUVPBBSA-N; KEGG C09173
Ponalactone A (cpd06070): formula C19H22O6, charge 0, mass 346.0; SMILES CC(C)[C@H]1OC(=O)C=C2C1=C[C@H]1OC(=O)[C@]3(C)[C@H]1[C@]2(C)[C@H]1O[C@H]1[C@@H]3O; InChIKey KDORDIOOUCRJPK-PAFIYYKWSA-N; KEGG C09174
Portulal (cpd06071): formula C20H32O4, charge 0, mass 336.0; SMILES CC1=CCC[C@H]2[C@@](C=O)(C1)C[C@@H](C)[C@]2(CO)CC/C(=C/CO)CO; InChIKey XNVGNPVDYXWYIA-OHWVBOLFSA-N; KEGG C09175
Eseridine (cpd06072): formula C15H21N3O3, charge 0, mass 291.0; SMILES CNC(=O)Oc1ccc2c(c1)[C@]1(C)CCN(C)O[C@@H]1N2C; InChIKey CNBHDDBNEKKMJH-ZFWWWQNUSA-N; KEGG C09176
Premarrubiin (cpd06073): formula C20H28O4, charge 0, mass 332.0; SMILES C[C@@H]1C[C@H]2OC(=O)[C@@]3(C)CCC[C@@](C)([C@@H]23)[C@@]12CC[C@]1(C=COC1)O2; InChIKey OQLCWZJEAYGVQE-TXWGWWACSA-N; KEGG C09177; MetaCyc CPD-20440
Resiniferonol (cpd06074): formula C20H28O6, charge 0, mass 364.0; SMILES C=C(C)[C@]1(O)C[C@@H](C)[C@@]2(O)[C@@H](C=C(CO)C[C@]3(O)C(=O)C(C)=C[C@@H]23)[C@H]1O; InChIKey XJOIANWCBZYENR-IXUTXISSSA-N; KEGG C09178
Resiniferatoxin (cpd06075): formula C37H40O9, charge 0, mass 628.0; SMILES C=C(C)[C@]12C[C@@H](C)[C@@]34OC(Cc5ccccc5)(O[C@@H]1[C@@H]3C=C(COC(=O)Cc1ccc(O)cc1OC)C[C@]1(O)C(=O)C(C)=C[C@@H]41)O2; InChIKey OYWHJFQVSOUQSF-PKRQWDGKSA-N; synonyms RTX; KEGG C09179
Rhodojaponin IV (cpd06076): formula C24H38O8, charge 0, mass 454.0; SMILES CC(=O)O[C@@H]1[C@H]2CC[C@H]3[C@@](C)(O)[C@@H]4C[C@H](O)C(C)(C)[C@@]4(O)[C@H](OC(C)=O)C[C@@]13C[C@@]2(C)O; InChIKey CLACQPZPBZLUQK-ZQSAPXNLSA-N; KEGG C09180
Chartreusin (cpd06077): formula C32H32O14, charge 0, mass 640.0; SMILES CO[C@H]1[C@@H](O)[C@@H](C)O[C@H](O[C@H]2[C@H](Oc3cccc4c(O)c5c(=O)oc6ccc(C)c7c(=O)oc(c34)c5c67)O[C@H](C)[C@H](O)[C@@H]2O)[C@@H]1O; InChIKey PONPPNYZKHNPKZ-RYBWXQSLSA-N; KEGG C09181
Royleanone (cpd06078): formula C20H28O3, charge 0, mass 315.0; SMILES CC(C)c1c(O)c(O)c2c(c1O)C=C[C@H]1C(C)(C)CCC[C@]21C; InChIKey KKCFPHJPFNFLPA-RBZFPXEDSA-N; KEGG C09182
Shikodonin (cpd06080): formula C20H26O6, charge 0, mass 362.0; SMILES C=C1C(=O)[C@]23C[C@H]1C[C@@H](O)[C@H]2[C@@]1(CCC[C@@]2(C)CO[C@H](O)[C@H]21)COC3=O; InChIKey BTRYMTRPHJVMRG-KTSQQWMFSA-N; KEGG C09184
Simplexin (cpd06081): formula C30H44O8, charge 0, mass 532.0; SMILES C=C(C)[C@]12C[C@@H](C)[C@@]34OC(CCCCCCCCC)(O[C@@H]1[C@@H]3[C@@H]1O[C@]1(CO)[C@@H](O)[C@]1(O)C(=O)C(C)=C[C@H]14)O2; InChIKey JAQJQYMDHBSCKO-ARLDKPGKSA-N; KEGG C09185
Sorgolactone (cpd06082): formula C18H20O5, charge 0, mass 316.0; SMILES CC1=C[C@H](O/C=C2/C(=O)O[C@@H]3C4=C(CCC[C@@H]4C)C[C@H]23)OC1=O; InChIKey KHSREFIWULNDAB-YCUBLIQYSA-N; KEGG C09186; MetaCyc CPD-14659
Evodiamine (cpd06083): formula C19H17N3O, charge 0, mass 303.0; SMILES CN1c2ccccc2C(=O)N2CCc3c([nH]c4ccccc34)[C@H]21; InChIKey TXDUTHBFYKGSAH-SFHVURJKSA-N; KEGG C09187
Spruceanol (cpd06084): formula C20H28O2, charge 0, mass 300.0; SMILES C=Cc1c(C)c(O)cc2c1CC[C@@H]1C(C)(C)[C@H](O)CC[C@@]21C; InChIKey KNSRUHGNXCWGHF-GGPKGHCWSA-N; KEGG C09188